microRNA: hsa-miR-217
Species: Homo sapiens
Database: DIANA-TarBase

Experimentally supported targets (49):
- AP2S1 (adaptor related protein complex 2 subunit sigma 1)
- AP3M1 (adaptor related protein complex 3 subunit mu 1)
- ARIH2 (ariadne RBR E3 ubiquitin protein ligase 2)
- ASCC3 (activating signal cointegrator 1 complex subunit 3)
- BCAR1 (BCAR1 scaffold protein, Cas family member)
- BNIP3L (BCL2 interacting protein 3 like)
- CCDC191 (coiled-coil domain containing 191)
- CEP70 (centrosomal protein 70)
- CLASP2 (cytoplasmic linker associated protein 2)
- CLDN4 (claudin 4)
- DSP (desmoplakin)
- DYM (dymeclin)
- ELAPOR1 (endosome-lysosome associated apoptosis and autophagy regulator 1)
- FCHO2 (FCH and mu domain containing endocytic adaptor 2)
- GALC (galactosylceramidase)
- GGPS1 (geranylgeranyl diphosphate synthase 1)
- GLG1 (golgi glycoprotein 1)
- IFRD1 (interferon related developmental regulator 1)
- IGFBP2 (insulin like growth factor binding protein 2)
- ILF3 (interleukin enhancer binding factor 3)
- JMJD6 (jumonji domain containing 6, arginine demethylase and lysine hydroxylase)
- KHNYN (KH and NYN domain containing)
- LPAR1 (lysophosphatidic acid receptor 1)
- MAST4 (microtubule associated serine/threonine kinase family member 4)
- MED13L (mediator complex subunit 13L)
- MTPN (myotrophin)
- MTURN (maturin, neural progenitor differentiation regulator homolog)
- NAP1L1 (nucleosome assembly protein 1 like 1)
- NEXMIF (neurite extension and migration factor)
- PATJ (PATJ crumbs cell polarity complex component)
- PTP4A1 (protein tyrosine phosphatase 4A1)
- PTPRF (protein tyrosine phosphatase receptor type F)
- RAB4A (RAB4A, member RAS oncogene family)
- RAP1GDS1 (Rap1 GTPase-GDP dissociation stimulator 1)
- RNF135 (ring finger protein 135)
- SRSF10 (serine and arginine rich splicing factor 10)
- TMSB4X (thymosin beta 4 X-linked)
- TNFRSF21 (TNF receptor superfamily member 21)
- TRIM2 (tripartite motif containing 2)
- TTC39C (tetratricopeptide repeat domain 39C)
- UNC13B (unc-13 homolog B)
- VAT1L (vesicle amine transport 1 like)
- WDR74 (WD repeat domain 74)
- YWHAB (tyrosine 3-monooxygenase/tryptophan 5-monooxygenase activation protein beta)
- ZDHHC20 (zDHHC palmitoyltransferase 20)
- ZMYND11 (zinc finger MYND-type containing 11)
- ZNF581 (zinc finger protein 581)
- ZNF692 (zinc finger protein 692)
- ZNF800 (zinc finger protein 800)
